nicotinate dehydrogenase subunit B
KEGG ortholog K18030
Symbol: nicB
EC: 1.17.2.1

## Reactions catalysed
* Nicotinate + H2O + 2 Ferricytochrome <=> 6-Hydroxynicotinate + 2 Ferrocytochrome + 2 H+ (R09473)

## Pathways
* Nicotinate and nicotinamide metabolism (map00760)
* Metabolic pathways (map01100)
* Microbial metabolism in diverse environments (map01120)

## Modules
* Nicotinate degradation, nicotinate => fumarate (M00622)

## Functional classification
* Enzymes > 1. Oxidoreductases > 1.17  Acting on CH or CH2 groups > 1.17.2  With a cytochrome as acceptor > 1.17.2.1  nicotinate dehydrogenase (cytochrome)

## Genes in model organisms
* Pseudomonas aeruginosa PAO1: PA1601

## Cross-references
* COG: COG1529

## References
* Jimenez JI et al. Deciphering the genetic determinants for aerobic nicotinic acid degradation: the nic cluster from Pseudomonas putida KT2440. Proc Natl Acad Sci U S A 105:11329-34 (2008) doi:10.1073/pnas.0802273105
